MNXR197021: reaction in the MetaNetX namespace

Reaction: 2-hydroxy-3-carboxy-6-methoxy-hexa-2,4-dienoate + H(+) = 2,3-dihydroxy-4-methoxybenzoate + O2
Mass and charge balanced.
Compounds:
- 2-hydroxy-3-carboxy-6-methoxy-hexa-2,4-dienoate (MNXM1368568; metacycM:CPD-19408), C8H6O7, charge -2, SMILES COC(=O)/C=C/C(C(=O)[O-])=C(\O)C(=O)[O-]
- H(+) (MNXM1; mnx:PROTON), H, charge 1, SMILES [H+]
- 2,3-dihydroxy-4-methoxybenzoate (MNXM165591; metacycM:CPD-19407), C8H7O5, charge -1, SMILES COC1=C(O)C(O)=C(C(=O)[O-])C=C1
- O2 (MNXM735438; chebi:15379), O2, charge 0, SMILES O=O
EC numbers: 1.13.11.M5

The same reaction in each source database:
- MetaCyc RXN-18111: 2,3-dihydroxy-4-methoxybenzoate + dioxygen => 2-hydroxy-3-carboxy-6-methoxy-hexa-2,4-dienoate + H+
